NREP (chromosome 5 open reading frame 13)
Signalling relations curated in SPIKE. Organism: Homo sapiens.

Upstream: MYC activates (+) NREP by transcription regulation. MYC putative target genes [Zeller 2006, PMID 17093053]
Interacts with: IGSF21 (Y2H) [PMID 16169070, 17145710]